# 13-dihydrodaunorubicin,NADPH:oxygen oxidoreductase (13-hydroxylating)
KEGG reaction R06689

## Equation
13-Dihydrodaunorubicin + NADPH + H+ + Oxygen <=> Daunorubicin + NADP+ + 2 H2O

## Compounds
H2O (C00001, H2O)
NADPH (C00005, C21H30N7O17P3)
NADP+ (C00006, C21H29N7O17P3)
Oxygen (C00007, O2)
H+ (C00080, H)
Daunorubicin (C01907, C27H29NO10)
13-Dihydrodaunorubicin (C12430, C27H31NO10)

## Substrate-product pairs
NADPH / NADP+ (RC00001)
Daunorubicin / 13-Dihydrodaunorubicin (RC00228)

## Pathways
Biosynthesis of type II polyketide products (map01057)
Biosynthesis of secondary metabolites (map01110)

## Enzymes
13-deoxydaunorubicin hydroxylase (EC 1.14.13.181)

## Orthologs
13-deoxydaunorubicin hydroxylase (doxA, CYP129A, K15955)

## Cross-references
RHEA: 37850
